USP49
Organism: Homo sapiens
Identifier: Q70CQ1
Protein name: Ubiquitin carboxyl-terminal hydrolase 49

Regulation collected from pathway and interaction resources:
- AR (Androgen receptor) regulates transcription of USP49 [HTRIdb; PMID 20610535]
- FOXP3 (Forkhead box protein P3) regulates transcription of USP49 [HTRIdb; PMID 20554955]
- MYC (Myc proto-oncogene protein) regulates transcription of USP49 [HTRIdb; PMID 18414489]
- Binding partners, no direction known: FKBP5 [HINT, Lit-BM-17; PMID 19615732, 28363942, 25036637]

Intercellular roles and location: intracellular